Organism: Homo sapiens

Complexes listed under this subunit:
[this subunit] x2 [PDB; PDB:5x49]

Subunit: XPNPEP3